Regulon: AllR regulon
Species: Escherichia coli K-12 MG1655
Database: RegulonDB 14.5
Description: AllR (for "allantoin repressor") regulates several genes involved in the anaerobic utilization of allantoin as a nitrogen source. At very low concentrations of glyoxylate, AllR represses transcription from allAp, allSp, and gclp. A highly conserved region featuring an almost perfect palindromic sequence has been identified in gclp and in the intergenic region between the divergent promoters allAp and allSp. It has been proven that AllR binds to this region, and it has been proposed that it may interfere with RNA polymerase by steric hindrance or contact inhibition, thus repressing transcription. In the presence of glyoxylate (the coeffector molecule of this regulator), DNA binding by AllR is inhibited and transcription of the allantoin regulon is derepressed AllR belongs to the IclR family. Members of this family of regulators feature a conserved domain architecture, with a DNA-binding motif in the N-terminal domain and a ligand-binding motif in the C-terminal domain. This regulator adopts a tetrameric conformation. The allR gene is expressed under both aerobic and anaerobic conditions, and it is autoregulated []
Encoded by: allR
Also called: YbbU; AllR
Active forms: AllR-allantoin
Inactive forms: AllR-glyoxylate
Effectors that activate it: allantoin
Effectors that inactivate it: glyoxylate
Regulator type: transcription factor
Targets: 9 genes (0 activated, 9 repressed, 0 both)
Site symmetry: inverted-repeat
Sequences: binding site in capitals, flanks in lower case

Regulated transcription units and genes:
- allA (promoter allAp): allA, ureidoglycolate lyase
    repressor when bound to allantoin, site aaatctagttTTGGAAAAATATTCCAActtttgtatt at -53.0 from the transcription start; confirmed evidence (binding of cellular extracts; site mutation; binding of purified proteins; gene expression analysis; high-throughput dna affinity purification (dap) sequencing). PMID 12460564, 18957590, 34824476
- allS (promoter allSp): allS, DNA-binding transcriptional activator AllS
    repressor when bound to allantoin, site aatacaaaagTTGGAATATTTTTCCAAaactagattt at -37.0 from the transcription start; confirmed evidence (binding of cellular extracts; site mutation; binding of purified proteins; gene expression analysis; high-throughput dna affinity purification (dap) sequencing). PMID 12460564, 18957590, 34824476
- gcl-hyi-glxR-ybbVW-allB-ybbY-glxK (promoter gclp, sigma70): gcl, glyoxylate carboligase; hyi, hydroxypyruvate isomerase; glxR, tartronate semialdehyde reductase 2; allW, allantoin transporter; allB, allantoinase; ybbY, putative purine transporter; glxK, glycerate 2-kinase 2
    repressor when bound to allantoin, site aatttgaaagTTGGAAAAATTTTCCAAtaaatagagg at -20.0 from the transcription start; confirmed evidence (binding of cellular extracts; site mutation; binding of purified proteins; gene expression analysis; high-throughput dna affinity purification (dap) sequencing). PMID 12460564, 18957590, 34824476
